MNXR198669: reaction in the MetaNetX namespace

Reaction: 2-heptyl-4(1H)-quinolone (MNXM1364574) + H2O (WATER) = 1-(2-aminophenyl)decane-1,3-dione (MNXM1368563)
Mass and charge balanced.
Compounds:
- 2-heptyl-4(1H)-quinolone (MNXM1364574; chebi:62219), C16H21NO, charge 0, SMILES CCCCCCCC1=CC(=O)C2=CC=CC=C2N1
- H2O (WATER; mnx:WATER), H2O, charge 0, SMILES [H]O[H]
- 1-(2-aminophenyl)decane-1,3-dione (MNXM1368563; seedM:cpd34832), C16H23NO2, charge 0, SMILES CCCCCCCC(O)=CC(=O)C1=CC=CC=C1N

The same reaction in each source database:
- ModelSEED rxn46877: 1-(2-aminophenyl)decane-1,3-dione = H2O + 2-heptyl-4(1H)-quinolone
